Relations of Homo sapiens RAB3B in Comparative Toxicogenomics Database, through Pathway Commons
This database curates links between chemicals and genes. Its gene-to-gene pairs are inferred by rule, often only because both genes are linked to the same chemical, so the cited papers may not show a direct effect.

RAB3B has its expression controlled by IFNA1 [PMID 20370541]; IFNA13 [PMID 20370541]; INS [PMID 28628672]; NOG [PMID 27188386]; PPARA [PMID 19710929]; TGFB1 [PMID 30165855].
RAB3B is affected by 17beta-estradiol [PMID 30165855]; 17beta-hydroxy-5alpha-androstan-3-one [PMID 29581250]; 3,3',5-triiodo-L-thyronine [PMID 15507505]; 3-isobutyl-1-methyl-7H-xanthine [PMID 28628672]; CGP 52608 [PMID 28238834]; L-ascorbic acid [PMID 17639512]; Lactic Acid [PMID 30851411]; N(alpha)-methyl-L-tryptophan [PMID 31054353]; aflatoxin B1 [PMID 20106945]; aldehyde [PMID 25014914]; all-trans-retinoic acid [PMID 23724009]; arsenite(3-) [PMID 22959463]; atrazine [PMID 22378314]; benzo[a]pyrene [PMID 15034205, 20106945, 21632981, 22316170, 27901495, 32417428]; bisphenol A [PMID 28628672, 31675489]; butanal [PMID 26079696]; cisplatin [PMID 27392435]; copper(II) sulfate [PMID 19549813]; cyclosporin A [PMID 20106945, 21632981, 25562108]; dexamethasone [PMID 28628672]; diethylstilbestrol [PMID 36621641]; disodium selenite [PMID 18514395]; dorsomorphin [PMID 27188386]; doxorubicin [PMID 30031762]; geldanamycin [PMID 26705709].
RAB3B is affected by hydroquinone [PMID 31256213]; indometacin [PMID 28628672]; ivermectin [PMID 32959892]; ketoconazole [PMID 36621641]; lead(0) [PMID 28903495]; methylmercury chloride [PMID 26272509, 28001369]; nickel atom [PMID 24768652, 25583101]; pentanal [PMID 26079696]; pirinixic acid [PMID 19710929]; progesterone [PMID 20864642]; propanal [PMID 26079696]; quercetin [PMID 17639512, 21632981]; selenomethylselenocysteine [PMID 18514395]; silicon dioxide [PMID 25351596, 25895662]; temozolomide [PMID 31758290]; thimerosal [PMID 27188386]; torcetrapib [PMID 23228038]; triadimefon [PMID 26705709]; trichostatin A [PMID 26272509, 26705709, 27188386]; urethane [PMID 28818685]; valproic acid [PMID 17963808, 19101580, 21427059, 23179753, 25979313, 26705709 and 1 more]; vorinostat [PMID 27188386]; zidovudine [PMID 20370541].
RAB3B is in a complex with RORA.